Pathway figure: AB attenuates mTORC1 signaling by reducing the phosphorylation of mTOR (1), thus causing a decrease in the expression of leptin (2)
Paper: β-amyloid regulates leptin expression and tau phosphorylation through the mTORC1 signaling pathway. Gurdeep Marwarha, et al. J Neurochem. ;115(2):373-384. PMC2970652, F8

Caption: Aβ attenuates mTORC1 signaling by reducing the phosphorylation of mTOR (1), thus causing a decrease in the expression of leptin (2). Reduced expression levels of leptin are accompanied by a reduction in phosphorylation of leptin receptor (p-Tyr1138 ObRb) (3). Aβ also increases SOCS-3 expression levels (4), an effect that may also cause a reduction in levels of p-Tyr1138 ObRb (5). Reduced levels p-Tyr1138 ObRb leads to decreased activation of AkT (6), subsequently resulting in the activation of GSK-3β (7). Activation of GSK-3β results in increased phosphorylation of tau (p-tau) (8). Attenuated AkT activation can also reduce mTORC1 activation (9), an effect that may further reduce leptin expression (2). It is also possible that Aβ regulates leptin signaling via other mechanisms independent of mTORC1 and SOCS-3.
